Spr (MGI:MGI:103078)
Organism: Mus musculus
Type: Gene Ontology causal activity model

Annotated activities:
- Spr acts causally upstream of or within norepinephrine metabolic process (occurs in cerebellum) [mutant phenotype: PMID 16532389]
- Spr acts causally upstream of or within obsolete L-phenylalanine metabolic process [mutant phenotype: PMID 16532389]
- Spr acts causally upstream of or within tetrahydrobiopterin biosynthetic process (occurs in brain) [mutant phenotype: PMID 16532389]
- Spr acts causally upstream of or within pteridine metabolic process (occurs in liver) [mutant phenotype: PMID 16532389]
- Spr acts causally upstream of or within serotonin metabolic process [mutant phenotype: PMID 16532389]
- Spr acts causally upstream of or within pteridine metabolic process (occurs in brain) [mutant phenotype: PMID 16532389]
- Spr acts causally upstream of or within regulation of multicellular organism growth [mutant phenotype: PMID 16532389]
- Spr acts causally upstream of or within cell morphogenesis involved in neuron differentiation (results in morphogenesis of dopaminergic neuron) [mutant phenotype: PMID 16532389]
- Spr acts causally upstream of or within voluntary musculoskeletal movement [mutant phenotype: PMID 16532389]
- Spr acts causally upstream of or within dopamine metabolic process (occurs in cerebellum) [mutant phenotype: PMID 16532389]
- Spr acts causally upstream of or within dopamine metabolic process (occurs in caudate-putamen) [mutant phenotype: PMID 16532389]
Other statements:
- Spr (located in mitochondrion) [high throughput direct assay: PMID 18614015]